Reaction: NADP(+) (MNXM5) + (+)-artemisinic aldehyde (MNXM8320) + H2O (WATER) = (2E,6E)-farnesoate (MNXM735429) + NADPH (MNXM738702)
Not balanced or not checked.

The same reaction in each source database:
- ModelSEED: H2O + NADP + artemisinic aldehyde = NADPH + Farnesoic acid

Names: aldehyde dehydrogenase [NAD(P)+]; ALDEHYDE-DEHYDROGENASE-NADORNOP+-RXN.c.metaexp.CPD-12585_CPD-7557_NADP_NADPH; ALDH; aldehyde:NAD(P)+ oxidoreductase; aldehyde dehydrogenase [NAD(P)(+)]
EC numbers: 1.2.1.5 (aldehyde dehydrogenase [NAD(P)(+)])
Source identifiers: ModelSEED rxn36442
MetaNetX MNXR181759
